Source: MiMeDB, the Microbial Metabolites Database

## Reactions (main precursor => main product)
CL(10:0/14:1(11Z)/16:1(11Z)/24:0) => 2-MLCL(10:0/0:0/16:1(11Z)/24:0); enzyme: Cardiolipin-specific deacylase 1, mitochondrial; found in 2 microbes, among them Saccharomyces cerevisiae, Schizosaccharomyces pombe; source RHEA
CL(10:0/14:1(11Z)/16:1(11Z)/24:1(11Z)) => 2-MLCL(10:0/0:0/16:1(11Z)/24:1(11Z)); enzyme: Cardiolipin-specific deacylase 1, mitochondrial; found in 2 microbes, among them Saccharomyces cerevisiae, Schizosaccharomyces pombe; source RHEA
CL(10:0/14:1(11Z)/16:1(11Z)/24:1(9Z)) => 2-MLCL(10:0/0:0/16:1(11Z)/24:1(9Z)); enzyme: Cardiolipin-specific deacylase 1, mitochondrial; found in 2 microbes, among them Saccharomyces cerevisiae, Schizosaccharomyces pombe; source RHEA
CL(10:0/14:1(11Z)/16:1(11Z)/26:0) => 2-MLCL(10:0/0:0/16:1(11Z)/26:0); enzyme: Cardiolipin-specific deacylase 1, mitochondrial; found in 2 microbes, among them Saccharomyces cerevisiae, Schizosaccharomyces pombe; source RHEA
CL(10:0/14:1(11Z)/16:1(11Z)/26:1(11Z)) => 2-MLCL(10:0/0:0/16:1(11Z)/26:1(11Z)); enzyme: Cardiolipin-specific deacylase 1, mitochondrial; found in 2 microbes, among them Saccharomyces cerevisiae, Schizosaccharomyces pombe; source RHEA
CL(10:0/14:1(11Z)/16:1(11Z)/28:0) => 2-MLCL(10:0/0:0/16:1(11Z)/28:0); enzyme: Cardiolipin-specific deacylase 1, mitochondrial; found in 2 microbes, among them Saccharomyces cerevisiae, Schizosaccharomyces pombe; source RHEA
CL(10:0/14:1(11Z)/16:1(11Z)/28:1(11Z)) => 2-MLCL(10:0/0:0/16:1(11Z)/28:1(11Z)); enzyme: Cardiolipin-specific deacylase 1, mitochondrial; found in 2 microbes, among them Saccharomyces cerevisiae, Schizosaccharomyces pombe; source RHEA
CL(10:0/14:1(11Z)/16:1(11Z)/30:0) => 2-MLCL(10:0/0:0/16:1(11Z)/30:0); enzyme: Cardiolipin-specific deacylase 1, mitochondrial; found in 2 microbes, among them Saccharomyces cerevisiae, Schizosaccharomyces pombe; source RHEA
CL(10:0/14:1(11Z)/16:1(9Z)/20:0) => 2-MLCL(10:0/0:0/16:1(9Z)/20:0); enzyme: Cardiolipin-specific deacylase 1, mitochondrial; found in 2 microbes, among them Saccharomyces cerevisiae, Schizosaccharomyces pombe; source RHEA
CL(10:0/14:1(11Z)/16:1(9Z)/20:1(11Z)) => 2-MLCL(10:0/0:0/16:1(9Z)/20:1(11Z)); enzyme: Cardiolipin-specific deacylase 1, mitochondrial; found in 2 microbes, among them Saccharomyces cerevisiae, Schizosaccharomyces pombe; source RHEA
CL(10:0/14:1(11Z)/16:1(9Z)/20:1(13Z)) => 2-MLCL(10:0/0:0/16:1(9Z)/20:1(13Z)); enzyme: Cardiolipin-specific deacylase 1, mitochondrial; found in 2 microbes, among them Saccharomyces cerevisiae, Schizosaccharomyces pombe; source RHEA
CL(10:0/14:1(11Z)/16:1(9Z)/22:0) => 2-MLCL(10:0/0:0/16:1(9Z)/22:0); enzyme: Cardiolipin-specific deacylase 1, mitochondrial; found in 2 microbes, among them Saccharomyces cerevisiae, Schizosaccharomyces pombe; source RHEA
CL(10:0/14:1(11Z)/16:1(9Z)/22:1(11Z)) => 2-MLCL(10:0/0:0/16:1(9Z)/22:1(11Z)); enzyme: Cardiolipin-specific deacylase 1, mitochondrial; found in 2 microbes, among them Saccharomyces cerevisiae, Schizosaccharomyces pombe; source RHEA
CL(10:0/14:1(11Z)/16:1(9Z)/22:1(9Z)) => 2-MLCL(10:0/0:0/16:1(9Z)/22:1(9Z)); enzyme: Cardiolipin-specific deacylase 1, mitochondrial; found in 2 microbes, among them Saccharomyces cerevisiae, Schizosaccharomyces pombe; source RHEA
CL(10:0/14:1(11Z)/16:1(9Z)/24:0) => 2-MLCL(10:0/0:0/16:1(9Z)/24:0); enzyme: Cardiolipin-specific deacylase 1, mitochondrial; found in 2 microbes, among them Saccharomyces cerevisiae, Schizosaccharomyces pombe; source RHEA
CL(10:0/14:1(11Z)/16:1(9Z)/24:1(11Z)) => 2-MLCL(10:0/0:0/16:1(9Z)/24:1(11Z)); enzyme: Cardiolipin-specific deacylase 1, mitochondrial; found in 2 microbes, among them Saccharomyces cerevisiae, Schizosaccharomyces pombe; source RHEA
CL(10:0/14:1(11Z)/16:1(9Z)/24:1(9Z)) => 2-MLCL(10:0/0:0/16:1(9Z)/24:1(9Z)); enzyme: Cardiolipin-specific deacylase 1, mitochondrial; found in 2 microbes, among them Saccharomyces cerevisiae, Schizosaccharomyces pombe; source RHEA
CL(10:0/14:1(11Z)/16:1(9Z)/26:0) => 2-MLCL(10:0/0:0/16:1(9Z)/26:0); enzyme: Cardiolipin-specific deacylase 1, mitochondrial; found in 2 microbes, among them Saccharomyces cerevisiae, Schizosaccharomyces pombe; source RHEA
CL(10:0/14:1(11Z)/16:1(9Z)/26:1(11Z)) => 2-MLCL(10:0/0:0/16:1(9Z)/26:1(11Z)); enzyme: Cardiolipin-specific deacylase 1, mitochondrial; found in 2 microbes, among them Saccharomyces cerevisiae, Schizosaccharomyces pombe; source RHEA
CL(10:0/14:1(11Z)/16:1(9Z)/28:0) => 2-MLCL(10:0/0:0/16:1(9Z)/28:0); enzyme: Cardiolipin-specific deacylase 1, mitochondrial; found in 2 microbes, among them Saccharomyces cerevisiae, Schizosaccharomyces pombe; source RHEA
CL(10:0/14:1(11Z)/16:1(9Z)/28:1(11Z)) => 2-MLCL(10:0/0:0/16:1(9Z)/28:1(11Z)); enzyme: Cardiolipin-specific deacylase 1, mitochondrial; found in 2 microbes, among them Saccharomyces cerevisiae, Schizosaccharomyces pombe; source RHEA
CL(10:0/14:1(11Z)/16:1(9Z)/30:0) => 2-MLCL(10:0/0:0/16:1(9Z)/30:0); enzyme: Cardiolipin-specific deacylase 1, mitochondrial; found in 2 microbes, among them Saccharomyces cerevisiae, Schizosaccharomyces pombe; source RHEA
CL(10:0/14:1(11Z)/18:0/18:0) => 2-MLCL(10:0/0:0/18:0/18:0); enzyme: Cardiolipin-specific deacylase 1, mitochondrial; found in 2 microbes, among them Saccharomyces cerevisiae, Schizosaccharomyces pombe; source RHEA
CL(10:0/14:1(11Z)/18:0/18:1(11Z)) => 2-MLCL(10:0/0:0/18:0/18:1(11Z)); enzyme: Cardiolipin-specific deacylase 1, mitochondrial; found in 2 microbes, among them Saccharomyces cerevisiae, Schizosaccharomyces pombe; source RHEA
CL(10:0/14:1(11Z)/18:0/18:1(9Z)) => 2-MLCL(10:0/0:0/18:0/18:1(9Z)); enzyme: Cardiolipin-specific deacylase 1, mitochondrial; found in 2 microbes, among them Saccharomyces cerevisiae, Schizosaccharomyces pombe; source RHEA
CL(10:0/14:1(11Z)/18:0/20:0) => 2-MLCL(10:0/0:0/18:0/20:0); enzyme: Cardiolipin-specific deacylase 1, mitochondrial; found in 2 microbes, among them Saccharomyces cerevisiae, Schizosaccharomyces pombe; source RHEA
CL(10:0/14:1(11Z)/18:0/20:1(11Z)) => 2-MLCL(10:0/0:0/18:0/20:1(11Z)); enzyme: Cardiolipin-specific deacylase 1, mitochondrial; found in 2 microbes, among them Saccharomyces cerevisiae, Schizosaccharomyces pombe; source RHEA
CL(10:0/14:1(11Z)/18:0/20:1(13Z)) => 2-MLCL(10:0/0:0/18:0/20:1(13Z)); enzyme: Cardiolipin-specific deacylase 1, mitochondrial; found in 2 microbes, among them Saccharomyces cerevisiae, Schizosaccharomyces pombe; source RHEA
CL(10:0/14:1(11Z)/18:0/22:0) => 2-MLCL(10:0/0:0/18:0/22:0); enzyme: Cardiolipin-specific deacylase 1, mitochondrial; found in 2 microbes, among them Saccharomyces cerevisiae, Schizosaccharomyces pombe; source RHEA
CL(10:0/14:1(11Z)/18:0/22:1(11Z)) => 2-MLCL(10:0/0:0/18:0/22:1(11Z)); enzyme: Cardiolipin-specific deacylase 1, mitochondrial; found in 2 microbes, among them Saccharomyces cerevisiae, Schizosaccharomyces pombe; source RHEA
CL(10:0/14:1(11Z)/18:0/22:1(9Z)) => 2-MLCL(10:0/0:0/18:0/22:1(9Z)); enzyme: Cardiolipin-specific deacylase 1, mitochondrial; found in 2 microbes, among them Saccharomyces cerevisiae, Schizosaccharomyces pombe; source RHEA
CL(10:0/14:1(11Z)/18:1(11Z)/26:0) => 2-MLCL(10:0/0:0/18:1(11Z)/26:0); enzyme: Cardiolipin-specific deacylase 1, mitochondrial; found in 2 microbes, among them Saccharomyces cerevisiae, Schizosaccharomyces pombe; source RHEA
CL(10:0/14:1(11Z)/18:1(11Z)/26:1(11Z)) => 2-MLCL(10:0/0:0/18:1(11Z)/26:1(11Z)); enzyme: Cardiolipin-specific deacylase 1, mitochondrial; found in 2 microbes, among them Saccharomyces cerevisiae, Schizosaccharomyces pombe; source RHEA
CL(10:0/14:1(11Z)/18:1(11Z)/28:0) => 2-MLCL(10:0/0:0/18:1(11Z)/28:0); enzyme: Cardiolipin-specific deacylase 1, mitochondrial; found in 2 microbes, among them Saccharomyces cerevisiae, Schizosaccharomyces pombe; source RHEA
CL(10:0/14:1(11Z)/18:1(11Z)/28:1(11Z)) => 2-MLCL(10:0/0:0/18:1(11Z)/28:1(11Z)); enzyme: Cardiolipin-specific deacylase 1, mitochondrial; found in 2 microbes, among them Saccharomyces cerevisiae, Schizosaccharomyces pombe; source RHEA
CL(10:0/14:1(11Z)/18:1(11Z)/30:0) => 2-MLCL(10:0/0:0/18:1(11Z)/30:0); enzyme: Cardiolipin-specific deacylase 1, mitochondrial; found in 2 microbes, among them Saccharomyces cerevisiae, Schizosaccharomyces pombe; source RHEA
CL(10:0/14:1(11Z)/18:1(9Z)/18:1(11Z)) => 2-MLCL(10:0/0:0/18:1(9Z)/18:1(11Z)); enzyme: Cardiolipin-specific deacylase 1, mitochondrial; found in 2 microbes, among them Saccharomyces cerevisiae, Schizosaccharomyces pombe; source RHEA
CL(10:0/14:1(11Z)/18:1(9Z)/18:1(9Z)) => 2-MLCL(10:0/0:0/18:1(9Z)/18:1(9Z)); enzyme: Cardiolipin-specific deacylase 1, mitochondrial; found in 2 microbes, among them Saccharomyces cerevisiae, Schizosaccharomyces pombe; source RHEA
CL(10:0/14:1(11Z)/18:1(9Z)/20:0) => 2-MLCL(10:0/0:0/18:1(9Z)/20:0); enzyme: Cardiolipin-specific deacylase 1, mitochondrial; found in 2 microbes, among them Saccharomyces cerevisiae, Schizosaccharomyces pombe; source RHEA
CL(10:0/14:1(11Z)/18:1(9Z)/20:1(11Z)) => 2-MLCL(10:0/0:0/18:1(9Z)/20:1(11Z)); enzyme: Cardiolipin-specific deacylase 1, mitochondrial; found in 2 microbes, among them Saccharomyces cerevisiae, Schizosaccharomyces pombe; source RHEA
CL(10:0/14:1(11Z)/18:1(9Z)/20:1(13Z)) => 2-MLCL(10:0/0:0/18:1(9Z)/20:1(13Z)); enzyme: Cardiolipin-specific deacylase 1, mitochondrial; found in 2 microbes, among them Saccharomyces cerevisiae, Schizosaccharomyces pombe; source RHEA
CL(10:0/14:1(11Z)/18:1(9Z)/22:0) => 2-MLCL(10:0/0:0/18:1(9Z)/22:0); enzyme: Cardiolipin-specific deacylase 1, mitochondrial; found in 2 microbes, among them Saccharomyces cerevisiae, Schizosaccharomyces pombe; source RHEA
CL(10:0/14:1(11Z)/18:1(9Z)/22:1(11Z)) => 2-MLCL(10:0/0:0/18:1(9Z)/22:1(11Z)); enzyme: Cardiolipin-specific deacylase 1, mitochondrial; found in 2 microbes, among them Saccharomyces cerevisiae, Schizosaccharomyces pombe; source RHEA
CL(10:0/14:1(11Z)/18:1(9Z)/22:1(9Z)) => 2-MLCL(10:0/0:0/18:1(9Z)/22:1(9Z)); enzyme: Cardiolipin-specific deacylase 1, mitochondrial; found in 2 microbes, among them Saccharomyces cerevisiae, Schizosaccharomyces pombe; source RHEA
CL(10:0/14:1(11Z)/18:1(9Z)/24:0) => 2-MLCL(10:0/0:0/18:1(9Z)/24:0); enzyme: Cardiolipin-specific deacylase 1, mitochondrial; found in 2 microbes, among them Saccharomyces cerevisiae, Schizosaccharomyces pombe; source RHEA
CL(10:0/14:1(11Z)/18:1(9Z)/24:1(11Z)) => 2-MLCL(10:0/0:0/18:1(9Z)/24:1(11Z)); enzyme: Cardiolipin-specific deacylase 1, mitochondrial; found in 2 microbes, among them Saccharomyces cerevisiae, Schizosaccharomyces pombe; source RHEA
CL(10:0/14:1(11Z)/18:1(9Z)/24:1(9Z)) => 2-MLCL(10:0/0:0/18:1(9Z)/24:1(9Z)); enzyme: Cardiolipin-specific deacylase 1, mitochondrial; found in 2 microbes, among them Saccharomyces cerevisiae, Schizosaccharomyces pombe; source RHEA
CL(10:0/14:1(11Z)/18:1(9Z)/26:0) => 2-MLCL(10:0/0:0/18:1(9Z)/26:0); enzyme: Cardiolipin-specific deacylase 1, mitochondrial; found in 2 microbes, among them Saccharomyces cerevisiae, Schizosaccharomyces pombe; source RHEA
CL(10:0/14:1(11Z)/18:1(9Z)/26:1(11Z)) => 2-MLCL(10:0/0:0/18:1(9Z)/26:1(11Z)); enzyme: Cardiolipin-specific deacylase 1, mitochondrial; found in 2 microbes, among them Saccharomyces cerevisiae, Schizosaccharomyces pombe; source RHEA
CL(10:0/14:1(11Z)/18:1(9Z)/28:0) => 2-MLCL(10:0/0:0/18:1(9Z)/28:0); enzyme: Cardiolipin-specific deacylase 1, mitochondrial; found in 2 microbes, among them Saccharomyces cerevisiae, Schizosaccharomyces pombe; source RHEA
CL(10:0/14:1(11Z)/18:1(9Z)/28:1(11Z)) => 2-MLCL(10:0/0:0/18:1(9Z)/28:1(11Z)); enzyme: Cardiolipin-specific deacylase 1, mitochondrial; found in 2 microbes, among them Saccharomyces cerevisiae, Schizosaccharomyces pombe; source RHEA
CL(10:0/14:1(11Z)/18:1(9Z)/30:0) => 2-MLCL(10:0/0:0/18:1(9Z)/30:0); enzyme: Cardiolipin-specific deacylase 1, mitochondrial; found in 2 microbes, among them Saccharomyces cerevisiae, Schizosaccharomyces pombe; source RHEA
CL(10:0/14:1(11Z)/20:0/20:0) => 2-MLCL(10:0/0:0/20:0/20:0); enzyme: Cardiolipin-specific deacylase 1, mitochondrial; found in 2 microbes, among them Saccharomyces cerevisiae, Schizosaccharomyces pombe; source RHEA
CL(10:0/14:1(11Z)/20:0/20:1(11Z)) => 2-MLCL(10:0/0:0/20:0/20:1(11Z)); enzyme: Cardiolipin-specific deacylase 1, mitochondrial; found in 2 microbes, among them Saccharomyces cerevisiae, Schizosaccharomyces pombe; source RHEA
CL(10:0/14:1(11Z)/20:0/20:1(13Z)) => 2-MLCL(10:0/0:0/20:0/20:1(13Z)); enzyme: Cardiolipin-specific deacylase 1, mitochondrial; found in 2 microbes; source RHEA
CL(10:0/14:1(11Z)/20:0/22:0) => 2-MLCL(10:0/0:0/20:0/22:0); enzyme: Cardiolipin-specific deacylase 1, mitochondrial; found in 2 microbes, among them Saccharomyces cerevisiae, Schizosaccharomyces pombe; source RHEA
CL(10:0/14:1(11Z)/20:0/22:1(11Z)) => 2-MLCL(10:0/0:0/20:0/22:1(11Z)); enzyme: Cardiolipin-specific deacylase 1, mitochondrial; found in 2 microbes, among them Saccharomyces cerevisiae, Schizosaccharomyces pombe; source RHEA
CL(10:0/14:1(11Z)/20:0/22:1(9Z)) => 2-MLCL(10:0/0:0/20:0/22:1(9Z)); enzyme: Cardiolipin-specific deacylase 1, mitochondrial; found in 2 microbes, among them Saccharomyces cerevisiae, Schizosaccharomyces pombe; source RHEA
CL(10:0/14:1(11Z)/20:0/24:0) => 2-MLCL(10:0/0:0/20:0/24:0); enzyme: Cardiolipin-specific deacylase 1, mitochondrial; found in 2 microbes, among them Saccharomyces cerevisiae, Schizosaccharomyces pombe; source RHEA
CL(10:0/14:1(11Z)/20:0/24:1(11Z)) => 2-MLCL(10:0/0:0/20:0/24:1(11Z)); enzyme: Cardiolipin-specific deacylase 1, mitochondrial; found in 2 microbes, among them Saccharomyces cerevisiae, Schizosaccharomyces pombe; source RHEA
CL(10:0/14:1(11Z)/20:0/24:1(9Z)) => 2-MLCL(10:0/0:0/20:0/24:1(9Z)); enzyme: Cardiolipin-specific deacylase 1, mitochondrial; found in 2 microbes, among them Saccharomyces cerevisiae, Schizosaccharomyces pombe; source RHEA
CL(10:0/14:1(11Z)/20:0/26:0) => 2-MLCL(10:0/0:0/20:0/26:0); enzyme: Cardiolipin-specific deacylase 1, mitochondrial; found in 2 microbes, among them Saccharomyces cerevisiae, Schizosaccharomyces pombe; source RHEA
CL(10:0/14:1(11Z)/20:0/26:1(11Z)) => 2-MLCL(10:0/0:0/20:0/26:1(11Z)); enzyme: Cardiolipin-specific deacylase 1, mitochondrial; found in 2 microbes, among them Saccharomyces cerevisiae, Schizosaccharomyces pombe; source RHEA
CL(10:0/14:1(11Z)/20:0/28:0) => 2-MLCL(10:0/0:0/20:0/28:0); enzyme: Cardiolipin-specific deacylase 1, mitochondrial; found in 2 microbes, among them Saccharomyces cerevisiae, Schizosaccharomyces pombe; source RHEA
CL(10:0/14:1(11Z)/20:0/28:1(11Z)) => 2-MLCL(10:0/0:0/20:0/28:1(11Z)); enzyme: Cardiolipin-specific deacylase 1, mitochondrial; found in 2 microbes, among them Saccharomyces cerevisiae, Schizosaccharomyces pombe; source RHEA
CL(10:0/14:1(11Z)/20:1(11Z)/20:1(11Z)) => 2-MLCL(10:0/0:0/20:1(11Z)/20:1(11Z)); enzyme: Cardiolipin-specific deacylase 1, mitochondrial; found in 2 microbes, among them Saccharomyces cerevisiae, Schizosaccharomyces pombe; source RHEA
CL(10:0/14:1(11Z)/20:1(11Z)/20:1(13Z)) => 2-MLCL(10:0/0:0/20:1(11Z)/20:1(13Z)); enzyme: Cardiolipin-specific deacylase 1, mitochondrial; found in 2 microbes, among them Saccharomyces cerevisiae, Schizosaccharomyces pombe; source RHEA
CL(10:0/14:1(11Z)/20:1(11Z)/22:0) => 2-MLCL(10:0/0:0/20:1(11Z)/22:0); enzyme: Cardiolipin-specific deacylase 1, mitochondrial; found in 2 microbes, among them Saccharomyces cerevisiae, Schizosaccharomyces pombe; source RHEA
CL(10:0/14:1(11Z)/20:1(11Z)/22:1(11Z)) => 2-MLCL(10:0/0:0/20:1(11Z)/22:1(11Z)); enzyme: Cardiolipin-specific deacylase 1, mitochondrial; found in 2 microbes, among them Saccharomyces cerevisiae, Schizosaccharomyces pombe; source RHEA
CL(10:0/14:1(11Z)/20:1(11Z)/22:1(9Z)) => 2-MLCL(10:0/0:0/20:1(11Z)/22:1(9Z)); enzyme: Cardiolipin-specific deacylase 1, mitochondrial; found in 2 microbes; source RHEA
CL(10:0/14:1(11Z)/20:1(11Z)/24:0) => 2-MLCL(10:0/0:0/20:1(11Z)/24:0); enzyme: Cardiolipin-specific deacylase 1, mitochondrial; found in 2 microbes, among them Saccharomyces cerevisiae, Schizosaccharomyces pombe; source RHEA
CL(10:0/14:1(11Z)/20:1(11Z)/24:1(11Z)) => 2-MLCL(10:0/0:0/20:1(11Z)/24:1(11Z)); enzyme: Cardiolipin-specific deacylase 1, mitochondrial; found in 2 microbes, among them Saccharomyces cerevisiae, Schizosaccharomyces pombe; source RHEA
CL(10:0/14:1(11Z)/20:1(11Z)/24:1(9Z)) => 2-MLCL(10:0/0:0/20:1(11Z)/24:1(9Z)); enzyme: Cardiolipin-specific deacylase 1, mitochondrial; found in 2 microbes, among them Saccharomyces cerevisiae, Schizosaccharomyces pombe; source RHEA
CL(10:0/14:1(11Z)/20:1(11Z)/26:0) => 2-MLCL(10:0/0:0/20:1(11Z)/26:0); enzyme: Cardiolipin-specific deacylase 1, mitochondrial; found in 2 microbes, among them Saccharomyces cerevisiae, Schizosaccharomyces pombe; source RHEA
CL(10:0/14:1(11Z)/20:1(11Z)/26:1(11Z)) => 2-MLCL(10:0/0:0/20:1(11Z)/26:1(11Z)); enzyme: Cardiolipin-specific deacylase 1, mitochondrial; found in 2 microbes, among them Saccharomyces cerevisiae, Schizosaccharomyces pombe; source RHEA
CL(10:0/14:1(11Z)/20:1(11Z)/28:0) => 2-MLCL(10:0/0:0/20:1(11Z)/28:0); enzyme: Cardiolipin-specific deacylase 1, mitochondrial; found in 2 microbes, among them Saccharomyces cerevisiae, Schizosaccharomyces pombe; source RHEA
CL(10:0/14:1(11Z)/20:1(11Z)/28:1(11Z)) => 2-MLCL(10:0/0:0/20:1(11Z)/28:1(11Z)); enzyme: Cardiolipin-specific deacylase 1, mitochondrial; found in 2 microbes, among them Saccharomyces cerevisiae, Schizosaccharomyces pombe; source RHEA
CL(10:0/14:1(11Z)/20:1(13Z)/20:1(11Z)) => 2-MLCL(10:0/0:0/20:1(13Z)/20:1(11Z)); enzyme: Cardiolipin-specific deacylase 1, mitochondrial; found in 2 microbes, among them Saccharomyces cerevisiae, Schizosaccharomyces pombe; source RHEA
CL(10:0/14:1(11Z)/20:1(13Z)/20:1(13Z)) => 2-MLCL(10:0/0:0/20:1(13Z)/20:1(13Z)); enzyme: Cardiolipin-specific deacylase 1, mitochondrial; found in 2 microbes, among them Saccharomyces cerevisiae, Schizosaccharomyces pombe; source RHEA
CL(10:0/14:1(11Z)/20:1(13Z)/22:0) => 2-MLCL(10:0/0:0/20:1(13Z)/22:0); enzyme: Cardiolipin-specific deacylase 1, mitochondrial; found in 2 microbes, among them Saccharomyces cerevisiae, Schizosaccharomyces pombe; source RHEA

Reaction type: Deacylation